Organism: not recorded
EC: 2.1.1.20

Reactions catalysed:
Sarcosine + S-Adenosylhomocysteine <=> S-Adenosylmethionine + Glycine

Enzyme or complex: Glycine N-methyltransferase (GNMT, UniProt F1N1S9)